MNXR181576: alcohol dehydrogenase [NAD(P)+]

Reaction: H(+) + NADPH + Palustradienal = NADP(+) + levopimaradienol
Mass and charge balanced.
EC numbers: 1.1.1.71 (alcohol dehydrogenase [NAD(P)(+)])

The same reaction in each source database:
- ModelSEED rxn36250 (alcohol dehydrogenase [NAD(P)+]; ALCOHOL-DEHYDROGENASE-NADP+-RXN.c.metaexp.CPD-8705_CPD-8716_NADP_NADPH; alcohol dehydrogenase [NAD(P)]; alcohol:NAD(P)+ oxidoreductase; aldehyde reductase (NADPH/NADH); retinal reductase): NADP + levopimaradienol = NADPH + H+ + Palustradienal
